Pathway figure: The role of SQ22,536 in cAMP signaling
Paper: A New Site and Mechanism of Action for the Widely Used Adenylate Cyclase Inhibitor SQ22,536. Andrew C. Emery, et al. Mol Pharmacol. 2013 Jan;83(1):95-105. PMC3533470, Fig. 7

Caption: Schematic representation of the role of SQ22,536 in cAMP signaling. In NS-1 cells, cAMP activates at least three sensors (depicted in orange): PKA, Epac, and the neuritogenic cAMP sensor (NCS). Green arrows represent pharmacological activators, red arrows represent inhibitors, and black arrows represent signaling pathway linkages. Dashed lines indicate additional signaling components that have not been determined. Cat, catalytic subunit; Reg, regulatory subunit.
